Curated chemical-gene interactions, Comparative Toxicogenomics Database
Organism: Homo sapiens

Interactions in context:
- the compound inhibits the reaction [SLC16A1 protein results in increased uptake of Butyrates] (PMID 19023563)
- SLC5A8 protein results in increased transport of [the compound co-treated with Sodium] (PMID 15090606)

Effects on cell and tissue processes:
- hydroxycobalamin(c-lactam) promotes the reaction [the compound results in increased cell death], in Hep G2 Cells (PMID 26219506)
- the compound results in increased cell death, in Hep G2 Cells (PMID 26219506)
- [hydroxycobalamin(c-lactam) co-treated with the compound] results in decreased cytochrome-c oxidase activity, in Hep G2 Cells, Mitochondria (PMID 26219506)
- [hydroxycobalamin(c-lactam) co-treated with the compound] results in decreased mitochondrial electron transport, cytochrome c to oxygen, in Hep G2 Cells, Mitochondria (PMID 26219506)
- [hydroxycobalamin(c-lactam) co-treated with the compound] affects regulation of mitochondrial membrane potential, in Hep G2 Cells, Mitochondria (PMID 26219506)

Compound: Propionates (MeSH D011422)
